Organism: Mus musculus

Ligands in cell-cell communication lists:
- Potassium: listed by MEBOCOST; metabolite transporter; PMID 23226049, 24399968, 22050960, 24700710

Receptor: Abcc8